# yraIJK

Organism: Escherichia coli K-12 MG1655
Source: RegulonDB 14.5
Location: 3288090-3292432, forward strand
Promoter sequences: the transcription start is the capital letter

Genes in order:
1. yraI (b3143): putative fimbrial chaperone YraI
2. yraJ (b3144): putative fimbrial usher protein YraJ
3. yraK (b3145): putative fimbrial adhesin YraK

Transcription units:
- yraI, yraJ, yraK. Weak evidence.
